A drug

Properties:
  Formula: C25H31O8. Na
  Exact mass: 482.1917
  Mol weight: 482.50

Efficacy:
  Anti-inflammatory, Antirheumatic, Glucocorticoid receptor agonist

Targets:
  NR3C1 (GR)

Pathways of the targets:
  Neuroactive ligand-receptor interaction (hsa04080)

Class:
  Anti-inflammatory
  DG01955  Corticosteroid
  DG02068  Glucocorticoid
  Dermatological agent
  DG03243  Atopic dermatitis agent

Name of this drug: Prednisolone sodium succinate (JP19/USP)
KEGG drug D01239
Also called: Kohakusanin (TN)

Classification:
  Anatomical Therapeutic Chemical (ATC) classification > A ALIMENTARY TRACT AND METABOLISM > A01 STOMATOLOGICAL PREPARATIONS > A01A STOMATOLOGICAL PREPARATIONS > A01AC Corticosteroids for local oral treatment > A01AC04 Prednisolone
  Anatomical Therapeutic Chemical (ATC) classification > A ALIMENTARY TRACT AND METABOLISM > A07 ANTIDIARRHEALS, INTESTINAL ANTIINFLAMMATORY/ANTIINFECTIVE AGENTS > A07E INTESTINAL ANTIINFLAMMATORY AGENTS > A07EA Corticosteroids acting locally > A07EA01 Prednisolone
  Anatomical Therapeutic Chemical (ATC) classification > C CARDIOVASCULAR SYSTEM > C05 VASOPROTECTIVES > C05A AGENTS FOR TREATMENT OF HEMORRHOIDS AND ANAL FISSURES FOR TOPICAL USE > C05AA Corticosteroids > C05AA04 Prednisolone
  Anatomical Therapeutic Chemical (ATC) classification > D DERMATOLOGICALS > D07 CORTICOSTEROIDS, DERMATOLOGICAL PREPARATIONS > D07A CORTICOSTEROIDS, PLAIN > D07AA Corticosteroids, weak (group I) > D07AA03 Prednisolone
  Anatomical Therapeutic Chemical (ATC) classification > D DERMATOLOGICALS > D07 CORTICOSTEROIDS, DERMATOLOGICAL PREPARATIONS > D07X CORTICOSTEROIDS, OTHER COMBINATIONS > D07XA Corticosteroids, weak, other combinations > D07XA02 Prednisolone
  Anatomical Therapeutic Chemical (ATC) classification > H SYSTEMIC HORMONAL PREPARATIONS, EXCL. SEX HORMONES AND INSULINS > H02 CORTICOSTEROIDS FOR SYSTEMIC USE > H02A CORTICOSTEROIDS FOR SYSTEMIC USE, PLAIN > H02AB Glucocorticoids > H02AB06 Prednisolone
  Anatomical Therapeutic Chemical (ATC) classification > R RESPIRATORY SYSTEM > R01 NASAL PREPARATIONS > R01A DECONGESTANTS AND OTHER NASAL PREPARATIONS FOR TOPICAL USE > R01AD Corticosteroids > R01AD02 Prednisolone
  Anatomical Therapeutic Chemical (ATC) classification > S SENSORY ORGANS > S01 OPHTHALMOLOGICALS > S01B ANTIINFLAMMATORY AGENTS > S01BA Corticosteroids, plain > S01BA04 Prednisolone
  Anatomical Therapeutic Chemical (ATC) classification > S SENSORY ORGANS > S01 OPHTHALMOLOGICALS > S01C ANTIINFLAMMATORY AGENTS AND ANTIINFECTIVES IN COMBINATION > S01CB Corticosteroids/antiinfectives/mydriatics in combination > S01CB02 Prednisolone
  Anatomical Therapeutic Chemical (ATC) classification > S SENSORY ORGANS > S02 OTOLOGICALS > S02B CORTICOSTEROIDS > S02BA Corticosteroids > S02BA03 Prednisolone
  Anatomical Therapeutic Chemical (ATC) classification > S SENSORY ORGANS > S03 OPHTHALMOLOGICAL AND OTOLOGICAL PREPARATIONS > S03B CORTICOSTEROIDS > S03BA Corticosteroids > S03BA02 Prednisolone
  USP drug classification > Hormonal Agents, Stimulant/Replacement/Modifying (Adrenal) > Prednisolone
  USP drug classification > Ophthalmic Agents > Ophthalmic Anti-inflammatories > Glucocorticoids, Ophthalmic > Prednisolone
  Therapeutic category of drugs in Japan > 2  Agents affecting individual organs > 24  Hormones > 245  Adrenal hormone preparations > 2456  Prednisolones
  Drug groups > Anti-inflammatory > DG01955  Corticosteroid > DG02068  Glucocorticoid > DG00093  Prednisolone
  Drug groups > Dermatological agent > DG03243  Atopic dermatitis agent
  Target-based classification of drugs > Nuclear receptors > Estrogen like receptors > 3-Ketosteroid receptor > NR3C1 (GR)
  Drugs listed in the Japanese Pharmacopoeia > Chemicals

Comment:
  Same as: C12666
  Therapeutic category: 2456
  ATC code: A01AC04 A07EA01 C05AA04 D07AA03 D07XA02 H02AB06 R01AD02 S01BA04 S01CB02 S02BA03 S03BA02
  Chemical structure group: DG00093
  Product (DG00093): D00472<JP/US> D00980<JP/US> D00981<US> D01239<JP> D03301<JP>

Cross-references:
  CAS: 1715-33-9
  PubChem: 7848302
  ChEBI: 32044
  LigandBox: D01239
  J-GLOBAL: J7.571J
